MNXR165143: reaction in the MetaNetX namespace

Reaction: L-leucine (MNXM1106761) + a reduced flavin (MNXM728238) + O2 (MNXM735438) = an oxidized flavin (MNXM729100) + N-hydroxy-L-leucine (MNXM819558) + H2O (WATER)
Not balanced or not checked.

The same reaction in each source database:
- MetaCyc RXN-20907: L-leucine + dioxygen + a reduced [NADPH-hemoprotein reductase] => N-hydroxy-L-leucine + an oxidized [NADPH-hemoprotein reductase] + H+ + H2O
